3beta-hydroxy-4alpha-methyl-5alpha-cholest-7-ene-4beta-carbaldehyde (cpd45760) in ModelSEED biochemistry

formula C29H48O2, charge 0, mass 428.697; SMILES CC(C)CCC[C@@H](C)[C@H]1CC[C@H]2C3=CC[C@H]4[C@@](C)(C=O)[C@@H](O)CC[C@]4(C)[C@H]3CC[C@]12C; InChIKey HCOOTBJPHHNRCV-QQHSWTODSA-N

MetaCyc CPD-21723

Formed in:
- NADH + O2 + H+ + 4beta-hydroxymethyl-4alpha-methyl-5alpha-cholest-7-en-3beta-ol => 2 H2O + NAD + 3beta-hydroxy-4alpha-methyl-5alpha-cholest-7-ene-4beta-carbaldehyde (rxn57165)
Consumed in:
- NADH + O2 + 3beta-hydroxy-4alpha-methyl-5alpha-cholest-7-ene-4beta-carbaldehyde => H2O + NAD + 3beta-hydroxy-4alpha-methyl-5alpha-cholest-7-ene-4beta-carboxylate (rxn59051)